# hypothetical protein (PA4577)

Organism: Pseudomonas aeruginosa PAO1
Location: Unknown
Specific function: zinc ion binding

## Gene Ontology
Function: zinc ion binding